# TIM9-TIM10-TIM10B mitochondrial intermembrane space protein transporter complex
Organism: Homo sapiens
Complex Portal accession: CPX-6126
Assembly: Heterohexamer

Facilitates transport of hydrophobic precursors of a distinct subgroup of inner membrane proteins through the aqueous intermembrane space as they exit the TOM40 channel complex (CPX-6121) in the outer mitochondrial membrane. Functions as a chaperone to maintain the hydrophobic membrane proteins in an import competent state and escort substrates to the TIM22 insertion complex (CPX-6124), which mediates protein insertion into the membrane.

Properties: The complex has been observed with a higher molecular weight (approximately 450kDa) than would be anticipated, suggesting it may also assemble into higher order structures.

Gene Ontology: mitochondrial intermembrane space protein transporter complex (GO:0042719); protein transporter activity (GO:0140318); mitochondrial intermembrane space (GO:0005758); protein insertion into mitochondrial inner membrane (GO:0045039)

Components:
- TIMM10 (Mitochondrial import inner membrane translocase subunit Tim10, UniProt P62072), 3 copies
- TIMM10B (Mitochondrial import inner membrane translocase subunit Tim10 B, UniProt Q9Y5J6), 1 copy
- TIMM9 (Mitochondrial import inner membrane translocase subunit Tim9, UniProt Q9Y5J7), 2 copies

Evidence: biological system reconstruction evidence based on inference from background scientific knowledge used in manual assertion (ECO:0005547)
References: PMID 14726512, PMID 32901109